MNXR158925: reaction in the MetaNetX namespace

Reaction: H2O2 (MNXM732620) = O2 (MNXM735438) + H2O (WATER)
Not balanced or not checked.
Compounds:
- H2O2 (MNXM732620; chebi:16240), H2O2, charge 0, SMILES [H]OO[H]
- O2 (MNXM735438; chebi:15379), O2, charge 0, SMILES O=O
- H2O (WATER; mnx:WATER), H2O, charge 0, SMILES [H]O[H]

The same reaction in each source database:
- BiGG HPOXR: 2 H2O H2O + 2 O2 O2 = 2 Hydrogen peroxide
